MNXR103159: Peroxidase (multiple substrates)

Reaction: formaldehyde (MNXM1364673) + 2 H2O (WATER) = methanol (MNXM729799) + H2O2 (MNXM732620)
Mass and charge balanced.
Compounds:
- formaldehyde (MNXM1364673; chebi:16842), CH2O, charge 0, SMILES [H]C([H])=O
- H2O (WATER; mnx:WATER), H2O, charge 0, SMILES [H]O[H]
- methanol (MNXM729799; chebi:17790), CH4O, charge 0, SMILES [H]OC([H])([H])[H]
- H2O2 (MNXM732620; chebi:16240), H2O2, charge 0, SMILES [H]OO[H]
EC numbers: 1.11.1.21 (catalase peroxidase); 1.11.1.6 (catalase); 1.11.1.7 (peroxidase)

The same reaction in each source database:
- BiGG PRDX (Peroxidase (multiple substrates)): Formaldehyde + 2 H2O H2O = Hydrogen peroxide + Methanol
- BiGG PRDXl (Peroxidase (multiple substrates)): Formaldehyde + 2 H2O H2O = Hydrogen peroxide + Methanol
- KEGG R00602 (methanol:hydrogen-peroxide oxidoreductase): Methanol + Hydrogen peroxide <=> Formaldehyde + 2 H2O
- MetaCyc RXN-14189: methanol + hydrogen peroxide => formaldehyde + 2 H2O
- Rhea 30691: methanol + H2O2 = formaldehyde + 2 H2O
- ModelSEED rxn00427 (methanol:hydrogen-peroxide oxidoreductase; Hydorogen-peroxide:hydrogen-peroxide oxidoreductase; Peroxidase (multiple substrates); R00602; R_methanol_hydrogen_peroxide_oxidoreductase): H2O2 + Methanol = 2 H2O + Formaldehyde
- ModelSEED rxn31397 (R_methanol_hydrogen_peroxide_oxidoreductase; Hydorogen-peroxide:hydrogen-peroxide oxidoreductase; Peroxidase (multiple substrates); R_R00602_c; methanol:hydrogen-peroxide oxidoreductase): H2O2 + Methanol = 2 H2O + Formaldehyde
- VMH PRDX: Hydrogen peroxide + methanol => 2 Water + formaldehyde
- VMH PRDXl: Hydrogen peroxide + methanol => 2 Water + formaldehyde
